# Gamma-secretase complex (Aph1a, Psen1, Psenen, Ncstn)

Organism: Mus musculus
Source: CORUM
Purification: coimmunoprecipitation
Reference: PMID 17911105

The results demonstrated that having one of each of the four subunits is sufficient for gamma-secretase complexes to bind and cleave substrates.

Subunits (4):
- Aph1a (aph1 homolog A, gamma secretase subunit): Gamma-secretase subunit APH-1A
- Ncstn (nicastrin): Nicastrin
- Psenen (presenilin enhancer gamma secretase subunit): Gamma-secretase subunit PEN-2
- Psen1 (presenilin 1): Presenilin-1

Functions: protein processing; signaling; Notch signaling pathway; plasma membrane
Disease: Gamma-secretase complex is involved in Alzheimer disease.
